# S33084
Type: synthetic organic

Targets:
- 5-HT1B receptor [HTR1B] (antagonist; pKi 6.1; human; PMID 10869410)
- 5-HT1D receptor [HTR1D] (antagonist; pKi 6.9; human; PMID 10869410)
- 5-HT2A receptor [HTR2A] (antagonist; pKi 6.0; human; PMID 10869410)
- 5-HT2B receptor [HTR2B] (antagonist; pKi 6.8; human; PMID 10869410)
- 5-HT2C receptor [HTR2C] (antagonist; pKi 7.1; human; PMID 10869410)
- D3 receptor [DRD3] (antagonist, selective; pKi 9.6; human; PMID 10869410)